Organism: Streptomyces coelicolor (strain ATCC BAA-471 / A3(2) / M145)

Sub-pathway: 7,8-dihydroneopterin triphosphate from GTP
Step 1 of 1: GTP cyclohydrolase 1, gene folE (SCO3403), UniProt Q9X8I3, EC 3.5.4.16
  GTP + H2O = 7,8-dihydroneopterin 3'-triphosphate + formate + H(+) [RHEA:17473]

Pathway: 7,8-dihydroneopterin triphosphate biosynthesis (cofactor biosynthesis) in Streptomyces coelicolor (strain ATCC BAA-471 / A3(2) / M145).
